a 1,2-diacyl-sn-glycero-3-phospho-(1D-myo-inositol 4-phosphate)(out) + a 1,2-diacyl-sn-glycero-3-phosphocholine(in) = a 1,2-diacyl-sn-glycero-3-phospho-(1D-myo-inositol 4-phosphate)(in) + a 1,2-diacyl-sn-glycero-3-phosphocholine(out)
Rhea reaction RHEA:85491

Left side:
- a 1,2-diacyl-sn-glycero-3-phospho-(1D-myo-inositol 4-phosphate) [1-phosphatidyl-1D-myo-inositol 4-phosphate(3−)] (outside): CHEBI:58178; formula C11H15O16P2R2, charge -3; SMILES *C(=O)OC[C@H](COP(=O)([O-])O[C@H]1[C@H](O)[C@@H](O)[C@H](OP(=O)([O-])[O-])[C@@H](O)[C@H]1O)OC(*)=O
- a 1,2-diacyl-sn-glycero-3-phosphocholine [1,2-diacyl-sn-glycero-3-phosphocholine] (inside): CHEBI:57643; formula C10H18NO8PR2, charge 0; SMILES [1*]C(=O)OC[C@H](COP(=O)([O-])OCC[N+](C)(C)C)OC([2*])=O
Right side:
- a 1,2-diacyl-sn-glycero-3-phospho-(1D-myo-inositol 4-phosphate) [1-phosphatidyl-1D-myo-inositol 4-phosphate(3−)] (inside): CHEBI:58178; formula C11H15O16P2R2, charge -3; SMILES *C(=O)OC[C@H](COP(=O)([O-])O[C@H]1[C@H](O)[C@@H](O)[C@H](OP(=O)([O-])[O-])[C@@H](O)[C@H]1O)OC(*)=O
- a 1,2-diacyl-sn-glycero-3-phosphocholine [1,2-diacyl-sn-glycero-3-phosphocholine] (outside): CHEBI:57643; formula C10H18NO8PR2, charge 0; SMILES [1*]C(=O)OC[C@H](COP(=O)([O-])OCC[N+](C)(C)C)OC([2*])=O
Reaction SMILES (left to right): *C(=O)OC[C@]([H])(COP(=O)([O-])O[C@H]1[C@H](O)[C@@H](O)[C@H](OP(=O)([O-])[O-])[C@@H](O)[C@H]1O)OC(*)=O.[1*]C(=O)OC[C@]([H])(COP(=O)([O-])OCC[N+](C)(C)C)OC([2*])=O>>*C(=O)OC[C@]([H])(COP(=O)([O-])O[C@H]1[C@H](O)[C@@H](O)[C@H](OP(=O)([O-])[O-])[C@@H](O)[C@H]1O)OC(*)=O.[1*]C(=O)OC[C@]([H])(COP(=O)([O-])OCC[N+](C)(C)C)OC([2*])=O
Status: approved, transport across a membrane, chemically balanced.
Comment: This transport reaction may occur at the membrane contact sites between the endoplasmic reticulum and the plasma membrane.

Enzymes curated in Swiss-Prot (2 proteins, 2 organisms):
- Homo sapiens (Human): OSBPL3, Oxysterol-binding protein-related protein 3 (Q9H4L5; experimental; PMID:32234213, PMID:32041906)
- Mus musculus (Mouse): Osbpl3, Oxysterol-binding protein-related protein 3 (Q9DBS9; by similarity)

Literature: PMID:32041906, PMID:32234213
